cytokinins 9-N-glucoside biosynthesis

Organisms with evidence: Arabidopsis thaliana col
Source: MetaCyc

Identifier: PWY-2901
Pathway class: Cytokinin Biosynthesis; Glycosylation; Metabolic Clusters
Expected taxonomic range: Embryophyta
References: PMID 8235622, 15342621

Summary:
Glucosylation of cytokinins is a well recognized modification that is thought to play an important role in hormonal homeostasis. Several types of cytokinins conjugation exist which render cytokinins inactive: O-xylosylation, O-glucosylation, and N-glucosylation. When plants are subjected to high levels of cytokinin application, the major conjugate that forms is the 7-N-glucoside (see cytokinins 7-N-glucoside biosynthesis) [PMID 15342621]. Moreover, unlike O-glucosides, the glucosylation of which is reversible through the action of glucosidases, 7-N- and 9-N-glucosides are resistant to glucosidases [PMID 8235622]. This, taken with N-glucosides accumulation in plant subjected to high doses of cytokinins, has led to the suggestion that N-glucosylation is involved in detoxification [PMID 15342621]. It is not yet known whether glucosylation at position 9-N plays a specific role or whether it is merely a byproduct of the 7-N-glucosylation.

Reactions in order:
1. UDP-α-D-glucose + trans-zeatin => H+ + trans-zeatin-9-N-glucoside + UDP (EC 2.4.1.-; RXN-4722)
   enzyme: trans-zeatin UDP glycosyltransferase [Arabidopsis thaliana], encoded by UGT76C1 (At5g05870), UGT76C2 (At5g05860); activated by olomoucine (allosteric), 3-isobutyl-1-methylxanthine (allosteric)
2. UDP-α-D-glucose + dihydrozeatin => H+ + dihydrozeatin-9-N-glucoside + UDP (EC 2.4.1.-; RXN-4725)
   enzyme: dihydrozeatin UDP glycosyltransferase [Arabidopsis thaliana], encoded by UGT76C1 (At5g05870), UGT76C2 (At5g05860)
3. UDP-α-D-glucose + N6-dimethylallyladenine => H+ + isopentenyladenine-9-N-glucoside + UDP (EC 2.4.1.-; RXN-4728)
   enzyme: isopentenyladenine UDP glycosyltransferase [Arabidopsis thaliana], encoded by UGT76C1 (At5g05870), UGT76C2 (At5g05860)
4. UDP-α-D-glucose + benzyladenine => H+ + benzyladenine-9-N-glucoside + UDP (EC 2.4.1.-; RXN-4730)
   enzyme: benzyladenine UDP glycosyltransferase [Arabidopsis thaliana], encoded by UGT76C1 (At5g05870), UGT76C2 (At5g05860)
5. UDP-α-D-glucose + kinetin => H+ + kinetin-9-N-glucoside + UDP (EC 2.4.1.-; RXN-4732)
   enzyme: kinetin UDP glycosyltransferase [Arabidopsis thaliana], encoded by UGT76C1 (At5g05870), UGT76C2 (At5g05860)
6. UDP-α-D-glucose + cis-zeatin => H+ + cis-zeatin-9-N-glucoside + UDP (EC 2.4.1.-; RXN-4734)
   enzyme: cis-zeatin UDP glycosyltransferase [Arabidopsis thaliana], encoded by UGT76C2 (At5g05860), UGT76C1 (At5g05870)

Genes (2): UGT76C1, UGT76C2
